HIPK2 (homeodomain interacting protein kinase 2)
Homo sapiens, OmniPath curated transcription factor targets

Targets, with the resources that list them (9):
- ABCB1 (ATP binding cassette subfamily B member 1): CollecTRI, TRRUST; PMID 20646448
- CDKN1A (cyclin dependent kinase inhibitor 1A): CollecTRI, TRRUST; PMID 15897882
- CTBP2 (C-terminal binding protein 2): CollecTRI, TRRUST; PMID 23393140
- HIF1A (hypoxia inducible factor 1 subunit alpha): CollecTRI, TRRUST; PMID 19046997
- MEF2C (myocyte enhancer factor 2C): CollecTRI, TRRUST; PMID 23620283
- NOX1 (NADPH oxidase 1): CollecTRI, TRRUST; PMID 20171273
- TP53 (tumor protein p53): CollecTRI, TRRUST; PMID 12851404
- VEGFA (vascular endothelial growth factor A): CollecTRI, TRRUST; PMID 18644116, 19046997
- VIM (vimentin): CollecTRI, TRRUST; PMID 22236966
